Organism: Homo sapiens
Category: Metabolic

## Proteins
Solute carrier organic anion transporter family member 1B1 (SLCO1B1, Q9Y6L6)

## Compounds and other labels in the diagram
Liver

## Description
Boscalid is a drug that is not metabolized by the human body as determined by current research and biotransformer analysis. Boscalid passes through the liver and is then excreted from the body mainly through the kidney.

## References
PMID 29126136

Pathway: Boscalid Drug Metabolism (PW132542)